AMP biosynthesis via de novo pathway in Pseudomonas putida (strain W619)

Class: Purine metabolism

Sub-pathway: AMP from IMP
Step 1 of 2: Adenylosuccinate synthetase, gene purA (PputW619_4680), UniProt B1JAI0, EC 6.3.4.4
  IMP + L-aspartate + GTP = N(6)-(1,2-dicarboxyethyl)-AMP + GDP + phosphate + 2 H(+) [RHEA:15753]
  Cofactors: Mg(2+)
  Location: Cytoplasm
  Evidence for the pathway: by sequence model
